Organism: Klebsiella terrigena (Raoultella terrigena)

Sub-pathway: (R,R)-butane-2,3-diol from pyruvate
Step 1 of 3: Acetolactate synthase, catabolic, gene budB, UniProt Q04524, EC 2.2.1.6
  2 pyruvate + H(+) = (2S)-2-acetolactate + CO2 [RHEA:25249]
Step 2 of 3: Alpha-acetolactate decarboxylase, gene budA, UniProt Q04518, EC 4.1.1.5
  (2S)-2-acetolactate + H(+) = (R)-acetoin + CO2 [RHEA:21580]

Pathway: (R,R)-butane-2,3-diol biosynthesis (polyol metabolism) in Klebsiella terrigena (Raoultella terrigena).
